Pathway: pentose phosphate pathway
Organism: Dichelobacter nodosus (strain VCS1703A)

Class: Carbohydrate degradation

Sub-pathway: D-ribose 5-phosphate from D-ribulose 5-phosphate (non-oxidative stage)
Step 1 of 1: Ribose-5-phosphate isomerase A, gene rpiA (DNO_0522), UniProt A5EVM0, EC 5.3.1.6
  aldehydo-D-ribose 5-phosphate = D-ribulose 5-phosphate [RHEA:14657]
  Evidence for the pathway: by sequence model
